A KEGG ortholog group

## Functional classification
* KEGG Orthology (KO) > Brite Hierarchies > Protein families: metabolism > Peptidases and inhibitors
* Peptidases and inhibitors > Serine peptidases > Family S49: protease IV family

This ortholog is serine protease SohB.
KEGG ortholog K04774
Symbol: sohB
EC: 3.4.21.-

## Genes in model organisms
* Escherichia coli K-12 MG1655: sohB
* Pseudomonas aeruginosa PAO1: PA1832

## Cross-references
* COG: COG0616

## References
* Baird L et al. Identification of the Escherichia coli sohB gene, a multicopy suppressor of the HtrA (DegP) null phenotype. J Bacteriol 173:5763-70 (1991) PMID:1885549
